Compound: Dehydrohistidyltryptophyldiketopiperazine
KEGG compound C22164

Properties
* Formula: C17H15N5O2
* Exact mass: 321.1226
* Mol weight: 321.33

Reactions
* Histidyltryptophyldiketopiperazine <=> Dehydrohistidyltryptophyldiketopiperazine (R12438, EC 1.-.-.-)
* Dehydrohistidyltryptophyldiketopiperazine + Dimethylallyl diphosphate <=> Roquefortine C + Diphosphate (R12439, EC 2.5.1.-)

Pathways
* Staurosporine biosynthesis (map00404)
* Biosynthesis of secondary metabolites (map01110)

Cross-references
* PubChem: 405226355
* ChEBI: 182170
